Ortholog: manganese/zinc transport system ATP-binding protein
KEGG ortholog K10830
Symbol: psaB, scaC, sloA
EC: 7.2.2.5

Pathways
  ABC transporters (map02010)

Functional classification
  KEGG Orthology (KO) > Brite Hierarchies > Protein families: signaling and cellular processes > Transporters
  Enzymes > 7. Translocases > 7.2  Catalysing the translocation of inorganic cations > 7.2.2  Linked to the hydrolysis of a nucleoside triphosphate > 7.2.2.5  ABC-type Mn2+ transporter
  Transporters > ABC transporters, prokaryotic type > Metallic cation, iron-siderophore and vitamin B12 transporters > Manganese/zinc transporter

Cross-references
  COG: COG1121
  GO: 0015410 0015633
  TC: 3.A.1.15.2 3.A.1.15.14 3.A.1.15.20

References
  Novak R et al. Penicillin tolerance genes of Streptococcus pneumoniae: the ABC-type manganese permease complex Psa. Mol Microbiol 29:1285-96 (1998) PMID:9767595
  Kolenbrander PE et al. The adhesion-associated sca operon in Streptococcus gordonii encodes an inducible high-affinity ABC transporter for Mn2+ uptake. J Bacteriol 180:290-5 (1998) PMID:9440518
